ModelSEED biochemistry: compounds

Dienestrol (cpd05064): formula C18H18O2, charge 0, mass 266.0; SMILES C/C=C(C(=C/C)/c1ccc(O)cc1)\c1ccc(O)cc1; InChIKey NFDFQCUYFHCNBW-SCGPFSFSSA-N; synonyms Dehydrostilbestrol; KEGG C08090
Nelfinavir mesilate (cpd05065): formula C33H49N3O7S2, charge 0, mass 662.0; SMILES CS(=O)(=O)[O-].Cc1c(O)cccc1C(=O)N[C@@H](CSc1ccccc1)[C@H](O)C[NH+]1C[C@H]2CCCC[C@H]2C[C@H]1C(=O)NC(C)(C)C; InChIKey NQHXCOAXSHGTIA-SKXNDZRYSA-N; synonyms Nelfinavir mesylate; KEGG C08091
Oseltamivir (cpd05066): formula C16H29N2O4, charge 1, mass 313.0; SMILES CCOC(=O)C1=C[C@@H](OC(CC)CC)[C@H](NC(C)=O)[C@@H]([NH3+])C1; InChIKey VSZGPKBBMSAYNT-RRFJBIMHSA-O; KEGG C08092
Oseltamivir phosphate (cpd05067): formula C16H30N2O8P, charge -1, mass 410.0; SMILES CCOC(=O)C1=C[C@@H](OC(CC)CC)[C@H](NC(C)=O)[C@@H]([NH3+])C1.O=P([O-])([O-])O; InChIKey PGZUMBJQJWIWGJ-ONAKXNSWSA-M; KEGG C08093
Rimantadine hydrochloride (cpd05068): formula C12H22ClN, charge 0, mass 179.0; SMILES CC([NH3+])C12CC3CC(CC(C3)C1)C2.[Cl-]; InChIKey OZBDFBJXRJWNAV-UHFFFAOYSA-N; KEGG C08094
Zanamivir (cpd05069): formula C12H20N4O7, charge 0, mass 332.0; SMILES CC(=O)N[C@H]1[C@H]([C@H](O)[C@H](O)CO)OC(C(=O)[O-])=C[C@@H]1[NH+]=C(N)N; InChIKey ARAIBEBZBOPLMB-UFGQHTETSA-N; synonyms (2R,3R,4S)-3-(acetylamino)-4-carbamimidamido-2-[(1R,2R)-1,2,3-trihydroxypropyl]-3,4-dihydro-2H-pyran-6-carboxylate; 4-guanidino-2,4-dideoxy-2,3-dehydro-N-acetylneuraminate; 4-guanidino-Neu5Ac2en; 5-(acetylamino)-2,6-anhydro-4-carbamimidamido-3,4,5-trideoxy-D-glycero-D-galacto-non-2-enonate; 5-acetamido-2,6-anhydro-3,4,5-trideoxy-4-guanidino-D-glycero-D-galacto-non-2-enonate; 5-acetamido-2,6-anhydro-4-carbamimidamido-3,4,5-trideoxy-D-glycero-D-galacto-non-2-enonate; KEGG C08095; MetaCyc CPD-24468
Cefalotin sodium (cpd05071): formula C16H14N2NaO6S2, charge -1, mass 23.0; SMILES CC(=O)OCC1=C(C(=O)[O-])N2C(=O)[C@@H](N=C([O-])Cc3cccs3)[C@H]2SC1.[Na+]; InChIKey VUFGUVLLDPOSBC-XRZFDKQNSA-L; synonyms Cephalothin sodium; KEGG C08100
Sodium cefapirin (cpd05072): formula C17H15N3NaO6S2, charge -1, mass 23.0; SMILES CC(=O)OCC1=C(C(=O)[O-])N2C(=O)[C@@H](N=C([O-])CSc3ccncc3)[C@H]2SC1.[Na+]; InChIKey VGEOUKPOQQEQSX-OALZAMAHSA-L; synonyms Cefapirin sodium; Cephapirin sodium; KEGG C08101
Cefamandole nafate (cpd05073): formula C19H16N6NaO6S2, charge -1, mass 23.0; SMILES Cn1nnnc1SCC1=C(C(=O)[O-])N2C(=O)[C@@H](N=C([O-])[C@H](OC=O)c3ccccc3)[C@H]2SC1.[Na+]; InChIKey ICZOIXFFVKYXOM-YCLOEFEOSA-L; KEGG C08102
Cefmetazole (cpd05074): formula C15H16N7O5S3, charge -1, mass 470.0; SMILES CO[C@@]1(NC(=O)CSCC#N)C(=O)N2C(C(=O)[O-])=C(CSc3nnnn3C)CS[C@@H]21; InChIKey SNBUBQHDYVFSQF-HIFRSBDPSA-M; KEGG C08103
Cefmetazole sodium (cpd05075): formula C15H15N7NaO5S3, charge -1, mass 23.0; SMILES CO[C@@]1(N=C([O-])CSCC#N)C(=O)N2C(C(=O)[O-])=C(CSc3nnnn3C)CS[C@@H]21.[Na+]; InChIKey BITQGIOJQWZUPL-PBCQUBLHSA-L; KEGG C08104
Cefonicid sodium (cpd05076): formula C18H15N6Na2O8S3, charge -1, mass 540.0; SMILES O=C([O-])C1=C(CSc2nnnn2CS(=O)(=O)[O-])CS[C@@H]2[C@H](N=C([O-])[C@H](O)c3ccccc3)C(=O)N12.[Na+].[Na+]; InChIKey NAXFZVGOZUWLEP-RFXDPDBWSA-K; KEGG C08105
Cefoxitin sodium (cpd05077): formula C16H15N3NaO7S2, charge -1, mass 23.0; SMILES CO[C@@]1(N=C([O-])Cc2cccs2)C(=O)N2C(C(=O)[O-])=C(COC(N)=O)CS[C@@H]21.[Na+]; InChIKey GNWUOVJNSFPWDD-XMZRARIVSA-L; KEGG C08106
Cefuroxime axetil (cpd05078): formula C20H22N4O10S, charge 0, mass 510.0; SMILES CO/N=C(\C(=O)N[C@@H]1C(=O)N2C(C(=O)OC(C)OC(C)=O)=C(COC(N)=O)CS[C@H]12)c1ccco1; InChIKey KEJCWVGMRLCZQQ-YJBYXUATSA-N; synonyms Cefuroxime 1-acetoxyethyl ester; KEGG C08107
Cefuroxime sodium (cpd05079): formula C16H14N4NaO8S, charge -1, mass 23.0; SMILES CO/N=C(C(\[O-])=N\[C@@H]1C(=O)N2C(C(=O)[O-])=C(COC(N)=O)CS[C@H]12)/c1ccco1.[Na+]; InChIKey URDOHUPGIOGTKV-JTBFTWTJSA-L; KEGG C08108
Loracarbef (cpd05080): formula C16H15ClN3O4, charge -1, mass 348.0
Cefdinir (cpd05081): formula C14H12N5O5S2, charge -1, mass 394.0; SMILES C=CC1=C(C(=O)[O-])N2C(=O)[C@@H](NC(=O)/C(=N\O)c3csc(N)n3)[C@H]2SC1; InChIKey RTXOFQZKPXMALH-GHXIOONMSA-M; KEGG C08110
Cefepime (cpd05082): formula C19H24N6O5S2, charge 0, mass 480.0; SMILES CO/N=C(\C(=O)N[C@@H]1C(=O)N2C(C(=O)[O-])=C(C[N+]3(C)CCCC3)CS[C@H]12)c1csc(N)n1; InChIKey HVFLCNVBZFFHBT-ZKDACBOMSA-N; KEGG C08111; MetaCyc CPD0-2602
Cefoperazone sodium (cpd05083): formula C25H26N9NaO8S2, charge 0, mass 23.0; SMILES CCN1CCN(C(=O)N[C@@H](C(=O)N[C@@H]2C(=O)N3C(C(=O)[O-])=C(CSc4nnnn4C)CS[C@H]23)c2ccc(O)cc2)C(=O)C1=O.[Na+]; InChIKey NCFTXMQPRQZFMZ-WERGMSTESA-M; KEGG C08112
Cefotaxime sodium (cpd05084): formula C16H15N5NaO7S2, charge -1, mass 23.0; SMILES CO/N=C(C(\[O-])=N\[C@@H]1C(=O)N2C(C(=O)[O-])=C(COC(C)=O)CS[C@H]12)/c1csc(N)n1.[Na+]; InChIKey AZZMGZXNTDTSME-JUZDKLSSSA-L; KEGG C08113
Cefpodoxime (cpd05085): formula C15H17N5O6S2, charge 0, mass 426.0; SMILES COCC1=C(C(=O)[O-])N2C(=O)[C@@H](NC(=O)/C(=N\OC)c3csc(=[NH2+])[nH]3)[C@H]2SC1; InChIKey WYUSVOMTXWRGEK-HBWVYFAYSA-N; KEGG C08114
Cefpodoxime proxetil (cpd05086): formula C21H28N5O9S2, charge 1, mass 557.0; SMILES COCC1=C(C(=O)OC(C)OC(=O)OC(C)C)N2C(=O)[C@@H](NC(=O)/C(=N\OC)c3csc(=[NH2+])[nH]3)[C@H]2SC1; InChIKey LTINZAODLRIQIX-FBXRGJNPSA-O; KEGG C08115
Ceftibuten (cpd05088): formula C15H13N4O6S2, charge -1, mass 408.0; SMILES [NH2+]=c1[nH]c(/C(=C/CC(=O)[O-])C(=O)N[C@@H]2C(=O)N3C(C(=O)[O-])=CCS[C@H]23)cs1; InChIKey UNJFKXSSGBWRBZ-BJCIPQKHSA-M; KEGG C08117
Ceftizoxime sodium (cpd05089): formula C13H11N5NaO5S2, charge -1, mass 23.0; SMILES CO/N=C(C(\[O-])=N\[C@@H]1C(=O)N2C(C(=O)[O-])=CCS[C@H]12)/c1csc(N)n1.[Na+]; InChIKey ADLFUPFRVXCDMO-LIGXYSTNSA-L; KEGG C08118
Vancomycin hydrochloride (cpd05091): formula C66H75Cl2N9O24, charge 0, mass 1447.0
Bacampicillin (cpd05092): formula C21H28N3O7S, charge 1, mass 465.0; SMILES CCOC(=O)OC(C)OC(=O)[C@@H]1N2C(=O)[C@@H](NC(=O)[C@H]([NH3+])c3ccccc3)[C@H]2SC1(C)C; InChIKey PFOLLRNADZZWEX-FFGRCDKISA-O; KEGG C08122
Bacampicillin hydrochloride (cpd05093): formula C21H28ClN3O7S, charge 0, mass 465.0; SMILES CCOC(=O)OC(C)OC(=O)[C@@H]1N2C(=O)[C@@H](NC(=O)[C@H]([NH3+])c3ccccc3)[C@H]2SC1(C)C.[Cl-]; InChIKey IWVTXAGTHUECPN-ANBBSHPLSA-N; KEGG C08123
Nafcillin sodium (cpd05094): formula C21H21N2NaO5S, charge 0, mass 23.0; SMILES CCOc1ccc2ccccc2c1C(O)=N[C@@H]1C(=O)N2[C@@H]1SC(C)(C)[C@@H]2C(=O)[O-].[Na+]; InChIKey AYAPZOUDXCDGIF-FRFVDRIFSA-M; KEGG C08124
Penicillin V (cpd05095): formula C16H17N2O5S, charge -1, mass 349.0; SMILES CC1(C)S[C@@H]2[C@H](NC(=O)COc3ccccc3)C(=O)N2[C@H]1C(=O)[O-]; InChIKey BPLBGHOLXOTWMN-MBNYWOFBSA-M; synonyms phenoxymethylpenicillin; KEGG C08126; MetaCyc CPD-9196; reaction: Phenoxyacetate + Penicillin G <=> Penicillin V + Phenylacetic acid (rxn47602)
Paricalcitol (cpd05096): formula C27H44O3, charge 0, mass 416.0; SMILES C[C@H](/C=C/[C@H](C)C(C)(C)O)[C@H]1CC[C@H]2/C(=C/C=C3C[C@@H](O)C[C@H](O)C3)CCC[C@]12C; InChIKey BPKAHTKRCLCHEA-UBFJEZKGSA-N; synonyms 19-Nor-1alpha,25-dihydroxyvitamin D2; KEGG C08127
Calcium carbonate (cpd05097): formula CHCaO3, charge 1, mass 61.0; SMILES O=C([O-])O.[Ca+2]; InChIKey VTYYLEPIZMXCLO-UHFFFAOYSA-M; synonyms Precipitated calcium carbonate; KEGG C08129
Calcium chloride anhydrous (cpd05098): formula CaCl2, charge 0, mass 110.0; SMILES [Ca+2].[Cl-].[Cl-]; InChIKey UXVMQQNJUSDDNG-UHFFFAOYSA-L; KEGG C08130
Calcium citrate (cpd05099): formula C12H10O14, charge -6, mass 378.0
Calcium lactate (cpd05100): formula C6H10O6, charge -2, mass 178.0
Synthos (cpd05102): formula H2Ca3O8P2, charge 2, mass 190.0; SMILES O=P([O-])([O-])O.O=P([O-])([O-])O.[Ca+2].[Ca+2].[Ca+2]; InChIKey QORWJWZARLRLPR-UHFFFAOYSA-J; synonyms Calcium phosphate tribasic; Tricalcium phosphate; KEGG C08136
Gallium nitrate (cpd05103): formula N3O9, charge -3, mass 186.0; synonyms Gallium nitrate anhydrous
Tiludronate (cpd05104): formula C7H7ClO6P2S, charge -2, mass 314.0; SMILES O=P([O-])(O)C(Sc1ccc(Cl)cc1)P(=O)([O-])O; InChIKey DKJJVAGXPKPDRL-UHFFFAOYSA-L; synonyms Tiludronic acid; KEGG C08141
Sodium fluoride (cpd05105): formula FNa, charge 0, mass 19.0; SMILES [F-].[Na+]; InChIKey PUZPDOWCWNUUKD-UHFFFAOYSA-M; synonyms NaF; KEGG C08142; MetaCyc NaF
Fosfestrol (cpd05106): formula C18H19O8P2, charge -3, mass 426.0; SMILES CC/C(=C(/CC)c1ccc(OP(=O)([O-])O)cc1)c1ccc(OP(=O)([O-])[O-])cc1; InChIKey NLORYLAYLIXTID-ISLYRVAYSA-K; synonyms Diethylstilbestrol bisphosphate; Diethylstilbestrol diphosphate; KEGG C08145
Linezolid (cpd05107): formula C16H20FN3O4, charge 0, mass 337.0; SMILES CC(=O)NC[C@H]1CN(c2ccc(N3CCOCC3)c(F)c2)C(=O)O1; InChIKey TYZROVQLWOKYKF-ZDUSSCGKSA-N; synonyms N-(((S)-3-(3-fluoro-4-morpholinophenyl)-2-oxo-5-oxazolidinyl)methyl)acetamide; KEGG C08146; MetaCyc CPD-19629
Primolut depot (cpd05108): formula C27H40O4, charge 0, mass 428.0; SMILES CCCCCC(=O)O[C@]1(C(C)=O)CC[C@H]2[C@@H]3CC=C4CC(=O)CC[C@]4(C)[C@H]3CC[C@@]21C; InChIKey VPEJMHYFGCNXLM-LJHIYBGHSA-N; synonyms 17alpha-Caproyloxypregn-4-ene-3,20-dione; Hydroxyprogesterone caproate; KEGG C08148
Levonorgestrel (cpd05109): formula C21H28O2, charge 0, mass 312.0; SMILES C#C[C@]1(O)CC[C@H]2[C@@H]3CC=C4CC(=O)CC[C@@H]4[C@H]3CC[C@@]21CC; InChIKey LYRBZVWRTAFWPO-XUDSTZEESA-N; synonyms (+-)-Norgestrel; (-)-Norgestrel; D-Norgestrel; DL-Norgestrel; Norgestrel; KEGG C08149, C08153
Medroxyprogesterone acetate (cpd05110): formula C24H34O4, charge 0, mass 386.0; SMILES CC(=O)O[C@]1(C(C)=O)CC[C@H]2[C@@H]3C[C@H](C)C4=CC(=O)CC[C@]4(C)[C@H]3CC[C@@]21C; InChIKey PSGAAPLEWMOORI-PEINSRQWSA-N; synonyms 6-alpha-Methyl-17-alpha-acetoxyprogesterone; 6-alpha-Methyl-17-alpha-hydroxyprogesterone acetate; KEGG C08150
Megestrol acetate (cpd05111): formula C24H32O4, charge 0, mass 384.0; SMILES CC(=O)O[C@]1(C(C)=O)CC[C@H]2[C@@H]3C=C(C)C4=CC(=O)CC[C@]4(C)[C@H]3CC[C@@]21C; InChIKey RQZAXGRLVPAYTJ-GQFGMJRRSA-N; KEGG C08151
Norethindrone acetate (cpd05112): formula C22H28O3, charge 0, mass 340.0; SMILES C#C[C@]1(OC(C)=O)CC[C@H]2[C@@H]3CC=C4CC(=O)CC[C@@H]4[C@H]3CC[C@@]21C; InChIKey KDYGOTULHKNOFI-ZCPXKWAGSA-N; synonyms Norethisterone acetate; KEGG C08152
Norgestrel (cpd05113): formula C21H28O2, charge 0, mass 312.0
Nandrolone decanoate (cpd05114): formula C28H44O3, charge 0, mass 428.0; SMILES CCCCCCCCCC(=O)O[C@H]1CC[C@H]2[C@@H]3CC=C4CC(=O)CC[C@@H]4[C@H]3CC[C@]12C; InChIKey BIGVGNXBSPFFKD-MOPIKTETSA-N; KEGG C08154
Nandrolone phenpropionate (cpd05115): formula C27H34O3, charge 0, mass 406.0; SMILES C[C@]12CC[C@H]3[C@@H](CCC4=CC(=O)CC[C@@H]43)[C@@H]1CC[C@@H]2OC(=O)CCc1ccccc1; InChIKey UBWXUGDQUBIEIZ-QNTYDACNSA-N; synonyms Nandrolone phenylpropionate; KEGG C08155
Testosterone cypionate (cpd05116): formula C27H40O3, charge 0, mass 412.0; SMILES C[C@]12CC[C@H]3[C@@H](CC=C4CC(=O)CC[C@@]43C)[C@@H]1CC[C@@H]2OC(=O)CCC1CCCC1; InChIKey RGQFCNBNHXHNJJ-ZLQWOROUSA-N; KEGG C08156
Testosterone enanthate (cpd05117): formula C26H40O3, charge 0, mass 400.0; SMILES CCCCCCC(=O)O[C@H]1CC[C@H]2[C@@H]3CC=C4CC(=O)CC[C@]4(C)[C@H]3CC[C@]12C; InChIKey PMUAUPIVIPYXJB-IXKNJLPQSA-N; KEGG C08157
Testosterone propionate (cpd05118): formula C22H32O3, charge 0, mass 344.0; SMILES CCC(=O)O[C@H]1CC[C@H]2[C@@H]3CC=C4CC(=O)CC[C@]4(C)[C@H]3CC[C@]12C; InChIKey OFMVEGGTEFSSGL-BLQWBTBKSA-N; KEGG C08158
Anastrozole (cpd05119): formula C17H19N5, charge 0, mass 293.0; SMILES CC(C)(C#N)c1cc(Cn2cncn2)cc(C(C)(C)C#N)c1; InChIKey YBBLVLTVTVSKRW-UHFFFAOYSA-N; KEGG C08159
Bicalutamide (cpd05120): formula C18H14F4N2O4S, charge 0, mass 430.0; SMILES CC(O)(CS(=O)(=O)c1ccc(F)cc1)C(=O)Nc1ccc(C#N)c(C(F)(F)F)c1; InChIKey LKJPYSCBVHEWIU-KRWDZBQOSA-N; KEGG C08160
Exemestane (cpd05121): formula C20H24O2, charge 0, mass 296.0; SMILES C=C1C[C@@H]2[C@H](CC[C@]3(C)C(=O)CC[C@@H]23)[C@@]2(C)C=CC(=O)C=C12; InChIKey BFYIZQONLCFLEV-DAELLWKTSA-N; KEGG C08162
Letrozole (cpd05122): formula C17H11N5, charge 0, mass 285.0; SMILES N#Cc1ccc(C(c2ccc(C#N)cc2)n2cncn2)cc1; InChIKey HPJKCIUCZWXJDR-UHFFFAOYSA-N; KEGG C08163
Nilutamide (cpd05123): formula C12H10F3N3O4, charge 0, mass 317.0; SMILES CC1(C)NC(=O)N(c2ccc([N+](=O)[O-])c(C(F)(F)F)c2)C1=O; InChIKey XWXYUMMDTVBTOU-UHFFFAOYSA-N; KEGG C08164